Kinetic measurements of one enzymatic reaction
Aspergillus fumigatus: sterol 14alpha-demethylase (EC 1.14.14.154), cyp51B (E9QY26). Source: Structure- Functional Characterization of Cytochrome P450 Sterol 14α-Demethylase (CYP51B) from Aspergillus fumigatus and Molecular Basis for the Development of Antifungal Drugs (PMID 26269599).
  forward direction

Reaction: Obtusifoliol + CYP51B <-> Enzyme-ligand complex (SABIO-RK)